MetaCyc pathway class: Succinate Degradation

ModelSEED biochemistry holds 3 reactions in this class.

Broader classes: Carboxylate Degradation; Degradation/Utilization/Assimilation

Reactions placed directly in the class:
rxn00602 | (R)-Methylmalonyl-CoA CoA-carbonylmutase | L-methylmalonyl-CoA <=> Succinyl-CoA | EC 5.4.99.2; dG'0 -1.8 +/- 0.1 kcal/mol (openTECR)
rxn09174 | RXN0-268.c | Succinate + Propionyl-CoA <=> Succinyl-CoA + Propionate | EC 2.8.3.-
rxn15539 | methylmalonyl-CoA carboxy-lyase | H+ + L-methylmalonyl-CoA => CO2 + Propionyl-CoA | EC 4.1.1.41, 4.1.1.9, 4.1.1.M5